Reaction: trans-2-Enoyl-OPC6-CoA (MNXM1363920) + H2O2 (MNXM732620) = 4 H(+) (MNXM1) + O2 (MNXM735438) + OPC-6-CoA (MNXM738499)
Mass and charge balanced.
Compounds:
- trans-2-Enoyl-OPC6-CoA (MNXM1363920; keggC:C16332), C37H58N7O18P3S, charge 0, SMILES CC/C=C\C[C@@H]1C(=O)CC[C@@H]1CCC/C=C/C(=O)SCCNC(=O)CCNC(=O)[C@H](O)C(C)(C)COP(=O)(O)OP(=O)(O)OC[C@H]1O[C@@H](N2C=NC3=C2N=CN=C3N)[C@H](O)[C@@H]1OP(=O)(O)O
- H2O2 (MNXM732620; chebi:16240), H2O2, charge 0, SMILES [H]OO[H]
- H(+) (MNXM1; mnx:PROTON), H, charge 1, SMILES [H+]
- O2 (MNXM735438; chebi:15379), O2, charge 0, SMILES O=O
- OPC-6-CoA (MNXM738499; chebi:138431), C37H56N7O18P3S, charge -4, SMILES CC/C=C\C[C@@H]1C(=O)CC[C@@H]1CCCCCC(=O)SCCNC(=O)CCNC(=O)[C@H](O)C(C)(C)COP(=O)([O-])OP(=O)([O-])OC[C@H]1O[C@@H](N2C=NC3=C2N=CN=C3N)[C@H](O)[C@@H]1OP(=O)([O-])[O-]

The same reaction in each source database:
- MetaCyc: 3-oxo-2-(cis-2'-pentenyl)-cyclopentane-1-hexanoyl-CoA + dioxygen => 3-oxo-2-(cis-2'-pentenyl)-cyclopentane-1-(E-hexa-2-enoyl)-CoA + hydrogen peroxide
- ModelSEED: O2 + OPC6-CoA = H2O2 + OPC6-trans-2-enoyl-CoA

Names: RXN-10706.c; RXN-10706.x; RXN-10706.n; acyl-CoA oxidase
EC numbers: 1.3.3.6 (acyl-CoA oxidase)
Source identifiers: MetaCyc RXN-10706, ModelSEED rxn21069, ModelSEED rxn21070, ModelSEED rxn38303
MetaNetX MNXR116480
